RHEA:35979: verruculogen prenyltransferase

Enzyme classification: EC 2.5.1.107, verruculogen prenyltransferase
Equation: verruculogen + dimethylallyl diphosphate = fumitremorgin A + diphosphate
Left side:
- verruculogen: CHEBI:72765; formula C27H33N3O7, charge 0; SMILES COc1ccc2c3c4n(c2c1)[C@@H](C=C(C)C)OOC(C)(C)C[C@@H]4N1C(=O)[C@@H]2CCCN2C(=O)[C@]1(O)[C@H]3O
- dimethylallyl diphosphate [prenyl diphosphate(3−)]: CHEBI:57623; formula C5H9O7P2, charge -3; SMILES CC(C)=CCOP(=O)([O-])OP(=O)([O-])[O-]
Right side:
- fumitremorgin A: CHEBI:72766; formula C32H41N3O7, charge 0; SMILES COc1ccc2c3c4n(c2c1)[C@@H](C=C(C)C)OOC(C)(C)C[C@@H]4N1C(=O)[C@@H]2CCCN2C(=O)[C@]1(O)[C@H]3OCC=C(C)C
- diphosphate [diphosphate(3−)]: CHEBI:33019; formula HO7P2, charge -3; SMILES O=P([O-])([O-])OP(=O)([O-])O
Reaction SMILES (left to right): [H][C@@]12CCCN1C(=O)[C@]1(O)[C@@H](O)/C3=C4/N(C5=CC(OC)=CC=C53)[C@@H](C=C(C)C)OOC(C)(C)C[C@]4([H])N1C2=O.CC(C)=CCOP(=O)([O-])OP(=O)([O-])[O-]>>[H][C@@]12CCCN1C(=O)[C@]1(O)[C@@H](OCC=C(C)C)/C3=C4/N(C5=CC(OC)=CC=C53)[C@@H](C=C(C)C)OOC(C)(C)C[C@]4([H])N1C2=O.O=P([O-])([O-])OP(=O)([O-])O
Status: approved, chemically balanced.
Cross-references: MetaCyc RXN-14421; KEGG R10341

Enzymes curated in Swiss-Prot (1 proteins, 1 organisms):
- Aspergillus fischeri (strain ATCC 1020 / DSM 3700 / CBS 544.65 / FGSC A1164 / JCM 1740 / NRRL 181 / WB 181) (Neosartorya fischeri): ftmPT3, Verruculogen prenyltransferase ftmPT3 (A1DJ20; experimental; PMID:23109474)

Literature: PMID:23109474
